Organism: Homo sapiens
Source: DisGeNet, disease

Members (8):
1. AKT1S1, AQP1, AQP4, CASP3, HIF1A, P2RX7, SOD1, VEGFA

Category: Spinal Cord transection injury